Organism: Homo sapiens
Modification: methylation

Substrates and sites (the sources may list a subunit or partner of the modifying enzyme):
H3C3: Lys28 [SIGNOR; PMID 24987060]

Enzyme: SUZ12
Protein name: Polycomb protein SUZ12